MNXR137665: Hydrogenase (menaquinone-7)

Reaction: H2 [side 1] + menaquinone-7 [side 2] = menaquinol-7 [side 2]
Not balanced or not checked. Transport between compartments.
Compounds:
- H2 (MNXM1108018; chebi:18276), H2, charge 0, SMILES [H][H]
- menaquinone-7 (MNXM12236; chebi:44245), C46H64O2, charge 0, SMILES CC(C)=CCC/C(C)=C/CC/C(C)=C/CC/C(C)=C/CC/C(C)=C/CC/C(C)=C/CC/C(C)=C/CC1=C(C)C(=O)C2=CC=CC=C2C1=O
- menaquinol-7 (named as in the source reaction)

The same reaction in each source database:
- ModelSEED rxn13715 (Hydrogenase (menaquinone-7); HYD5i): Menaquinone 7 [inside] + H2 [outside] = mql7 [inside]
